Inositol phosphate metabolism (KEGG pathway)

66 reactions in ModelSEED biochemistry, ordered through shared intermediates.

1. Glyceraldehyde3-phosphate <=> Glycerone-phosphate
  D-glyceraldehyde-3-phosphate aldose-ketose-isomerase, rxn00747; EC 5.3.1.1; dG'0 -1.9 +/- 0.1 kcal/mol (openTECR)
2. DKHP <=> Glycerone-phosphate + 3-Oxopropanoate
  2-Deoxy-5-keto-D-gluconic acid 6-phosphate Dihydroxyacetone phosphate-lyase, rxn01176; EC 4.1.2.29; dG'0 2.6 +/- 1.3 kcal/mol (Group contribution)
3. NAD + CoA + 3-Oxopropanoate <=> NADH + CO2 + Acetyl-CoA
  3-Oxopropanoate:NAD+ oxidoreductase (decarboxylating, CoA-acetylating), rxn00501; EC 1.2.1.18, 1.2.1.27
4. NADP + CoA + 3-Oxopropanoate <=> NADPH + CO2 + Acetyl-CoA
  3-Oxopropanoate:NADP+ oxidoreductase (decarboxylating, CoA-acetylating), rxn00502; EC 1.2.1.18
5. H2O + Inositol 1,3-bisphosphate => Phosphate + Inositol 1-phosphate
  D-myo-Inositol-1,3-bisphosphate 3-phosphohydrolase, rxn02388; EC 3.1.3.64; dG'0 -3.7 +/- 0.4 kcal/mol (eQuilibrator)
6. H2O + Inositol 1-phosphate => Phosphate + L-Inositol
  1D-myo-Inositol 1-phosphate phosphohydrolase, rxn00881; EC 3.1.3.25; dG'0 -5.0 +/- 0.4 kcal/mol (eQuilibrator)
7. ATP + L-Inositol <=> ADP + H+ + Inositol 1-phosphate
  ATP:myo-inositol 1-phosphotransferase, rxn00878; EC 2.7.1.64; dG'0 -1.3 +/- 0.4 kcal/mol (eQuilibrator)
8. ATP + Inositol 3,4,5,6-tetrakisphosphate <=> ADP + H+ + Inositol 1,3,4,5,6-pentakisphosphate
  ATP:1D-myo-inositol-3,4,5,6-tetrakisphosphate 1-phosphotransferase, rxn02490; EC 2.7.1.134; dG'0 -7.3 +/- 0.4 kcal/mol (eQuilibrator)
9. ATP + Inositol 1,3,4,5,6-pentakisphosphate => ADP + H+ + Phytate
  ATP:1D-myo-inositol 1,3,4,5,6-pentakisphosphate 2-phosphotransferase, rxn03519; EC 2.7.1.158; dG'0 -8.8 +/- 0.4 kcal/mol (eQuilibrator)
10. H2O + Phytate <=> Phosphate + Inositol 1,2,4,5,6-pentakisphosphate
  myo-Inositol-hexakisphosphate 3-phosphohydrolase, rxn02417; EC 3.1.3.62, 3.1.3.8; dG'0 2.5 +/- 0.4 kcal/mol (eQuilibrator)
11. D-glucose-6-phosphate => Inositol 3-phosphate
  1D-myo-inositol-3-phosphate lyase (isomerizing), rxn05072; EC 5.5.1.4
12. H2O + Inositol 3-phosphate => Phosphate + L-Inositol
  1D-myo-Inositol 3-phosphate phosphohydrolase, rxn00883; EC 3.1.3.25; dG'0 -5.0 +/- 0.4 kcal/mol (eQuilibrator)
13. NAD + L-Inositol <=> NADH + H+ + 2-Inosose
  myo-Inositol:NAD+ 2-oxidoreductase, rxn00879; EC 1.1.1.18; dG'0 2.1 +/- 0.5 kcal/mol (eQuilibrator)
14. 2-Inosose => H2O + DKDI
  2,4,6/3,5-Pentahydroxycyclohexanone hydro-lyase, rxn02007; EC 4.2.1.44; dG'0 -11.0 +/- 0.5 kcal/mol (eQuilibrator)
15. ATP + 1-Phosphatidyl-1D-myo-inositol 5-phosphate <=> ADP + H+ + Phosphatidylinositol-4,5-bisphosphate
  ATP:1-phosphatidyl-1D-myo-inositol-5-phosphate 4-phosphotransferase, rxn06977; EC 2.7.1.149
16. H2O + Phosphatidylinositol-4,5-bisphosphate <=> H+ + Ins(1,4,5)P3 + 1,2-Diacyl-sn-glycerol
  1-Phosphatidyl-1D-myo-inositol-4,5-bisphosphate inositoltrisphosphohydrolase, rxn06378; EC 3.1.4.11
17. H2O + Ins(1,4,5)P3 <=> Phosphate + Inositol 1,4-bisphosphate
  D-myo-Inositol-1,4,5-trisphosphate 5-phosphohydrolase, rxn02435; EC 3.1.3.56, 3.1.3.56-; dG'0 -2.1 +/- 0.4 kcal/mol (eQuilibrator)
18. H2O + Inositol 1,4-bisphosphate => Phosphate + Inositol 4-phosphate
  D-myo-Inositol-1,4-bisphosphate 1-phosphohydrolase, rxn02434; EC 3.1.3.57; dG'0 -3.7 +/- 0.4 kcal/mol (eQuilibrator)
19. H2O + Inositol 4-phosphate => Phosphate + L-Inositol
  1D-myo-Inositol 4-phosphate phosphohydrolase, rxn00882; EC 3.1.3.25; dG'0 -5.0 +/- 0.4 kcal/mol (eQuilibrator)
20. O2 + L-Inositol => H2O + H+ + Glucuronate
  myo-Inositol:oxygen oxidoreductase, rxn00880; EC 1.13.99.1
21. 5-Deoxy glucuronic acid <=> DKH
  5-Deoxy-glucuranate isomerase, rxn12146; EC 5.3.1.-
22. H+ + 5-Deoxy glucuronic acid => H2O + DKDI
  3D-(3,5/4)-Trihydroxycyclohexane-1,2-dione acylhydrolase (decyclizing), rxn12147; EC 3.7.1.-, 3.7.1.22
23. alpha-D-Glucose 6-phosphate => Inositol 3-phosphate
  1D-myo-inositol-3-phosphate lyase (isomerizing), rxn15668; EC 5.5.1.4
24. CTP + H+ + Inositol 3-phosphate <=> PPi + CDP-1L-myo-inositol
  CTP:1L-myo-inositol 1-phosphate cytidylyltransferase, rxn16512; EC 2.7.7.74; dG'0 -3.0 +/- 0.5 kcal/mol (eQuilibrator)
25. Inositol 3-phosphate + CDP-1L-myo-inositol <=> CMP + H+ + Bis(1L-myo-inositol)-3,1'-phosphate 1-phosphate
  CDP-1L-myo-inositol:1L-myo-inositol 1-phosphate myo-inositolphosphotransferase, rxn16513; EC 2.7.8.34
26. beta-D-Glucose 6-phosphate => Inositol 3-phosphate
  1D-myo-inositol-3-phosphate lyase (isomerizing), rxn15669; EC 5.5.1.4
27. NAD + D-chiro-Inositol <=> NADH + H+ + 1-Keto-D-chiro-inositol
  D-chiro-inositol:NAD+ oxidoreductase, rxn16798; EC 1.1.1.18, 1.1.1.369; dG'0 2.2 +/- 0.4 kcal/mol (eQuilibrator)
28. 1-Keto-D-chiro-inositol <=> 2-Inosose
  R09952, rxn16799; EC 5.3.99.-, 5.3.99.11; dG'0 0.0 +/- 0.0 kcal/mol (eQuilibrator)
29. NAD + scyllo-Inositol <=> NADH + H+ + 2-Inosose
  scyllo-inositol:NAD+ oxidoreductase, rxn16800; EC 1.1.1.-, 1.1.1.370; dG'0 2.2 +/- 0.4 kcal/mol (eQuilibrator)
30. NADP + scyllo-Inositol <=> NADPH + H+ + 2-Inosose
  scyllo-inositol:NADP+ oxidoreductase, rxn16801; EC 1.1.1.-, 1.1.1.371; dG'0 2.2 +/- 0.4 kcal/mol (eQuilibrator)
31. 5-Deoxy glucuronic acid <=> 5-Dehydro-2-deoxy-D-gluconate
  5-deoxy-D-glucuronate aldose-ketose-isomerase, rxn39904; EC 5.3.1.30; dG'0 -0.5 +/- 0.1 kcal/mol (eQuilibrator)
32. ATP + 5-Dehydro-2-deoxy-D-gluconate <=> ADP + H+ + DKHP
  ATP:5-dehydro-2-deoxy-D-gluconate 6-phosphotransferase, rxn03023; EC 2.7.1.92; dG'0 -3.1 +/- 1.5 kcal/mol (dGPredictor)
33. S-Adenosyl-L-methionine + L-Inositol <=> S-Adenosyl-homocysteine + H+ + 1-O-Methyl-myo-inositol
  S-adenosyl-L-methionine:1D-myo-inositol 1-O-methyltransferase, rxn00884; EC 2.1.1.40
34. S-Adenosyl-L-methionine + L-Inositol <=> S-Adenosyl-homocysteine + H+ + 3-O-Methyl-myo-inositol
  S-adenosyl-L-methionine:1D-myo-inositol 3-O-methyltransferase, rxn00885; EC 2.1.1.39
35. H2O + Phytate <=> Phosphate + Inositol 1,2,3,5,6-pentakisphosphate
  myo-inositol-hexakisphosphate 4-phosphohydrolase, rxn02418; EC 3.1.3.26, 3.1.3.62; dG'0 2.5 +/- 0.4 kcal/mol (eQuilibrator)
36. H2O + Inositol 1,3,4-trisphosphate <=> Phosphate + Inositol 3,4-bisphosphate
  D-myo-Inositol 1,3,4-trisphosphate 1-phosphohydrolase, rxn02455; EC 3.1.3.57; dG'0 -2.1 +/- 0.4 kcal/mol (eQuilibrator)
37. H2O + Inositol 3,4-bisphosphate => Phosphate + Inositol 3-phosphate
  D-myo-Inositol-3,4-bisphosphate 4-phosphohydrolase, rxn03035; EC 3.1.3.66; dG'0 -3.7 +/- 0.4 kcal/mol (eQuilibrator)
38. ATP + Inositol 1,3,4-trisphosphate <=> ADP + H+ + Inositol 1,3,4,5-tetrakisphosphate
  ATP:1D-myo-inositol-1,3,4-trisphosphate 5-phosphotransferase, rxn02456; EC 2.7.1.134, 2.7.1.159; dG'0 -5.7 +/- 0.4 kcal/mol (eQuilibrator)
39. H2O + Inositol 1,3,4,5-tetrakisphosphate <=> Phosphate + Inositol 1,3,4-trisphosphate
  D-myo-Inositol 1,3,4,5-tetrakisphosphate 5-phosphohydrolase, rxn02458; EC 3.1.3.56; dG'0 -0.6 +/- 0.4 kcal/mol (eQuilibrator)
40. ATP + Inositol 1,3,4-trisphosphate <=> ADP + H+ + Inositol 1,3,4,6-tetrakisphosphate
  ATP:1D-myo-inositol-1,3,4-trisphosphate 6-phosphotransferase, rxn02457; EC 2.7.1.159; dG'0 -5.7 +/- 0.4 kcal/mol (eQuilibrator)
41. ATP + Inositol 1,3,4,6-tetrakisphosphate <=> ADP + H+ + Inositol 1,3,4,5,6-pentakisphosphate
  ATP:1D-myo-inositol-1,3,4,6-tetrakisphosphate 5-phosphotransferase, rxn02489; EC 2.7.1.140; dG'0 -7.3 +/- 0.4 kcal/mol (eQuilibrator)
42. ATP + Inositol 1,4,5,6-tetrakisphosphate <=> ADP + H+ + Inositol 1,3,4,5,6-pentakisphosphate
  ATP:1D-myo-inositol-1,4,5-trisphosphate 6-phosphotransferase, rxn04041; EC 2.7.1.151; dG'0 -7.3 +/- 0.4 kcal/mol (eQuilibrator)
43. ATP + Ins(1,4,5)P3 <=> ADP + H+ + Inositol 1,3,4,5-tetrakisphosphate
  ATP:1D-myo-inositol-1,4,5-trisphosphate 3-phosphotransferase, rxn02460; EC 2.7.1.127; dG'0 -5.7 +/- 0.4 kcal/mol (eQuilibrator)
44. H2O + Inositol 1,3,4,5-tetrakisphosphate <=> Phosphate + Ins(1,4,5)P3
  D-myo-Inositol 1,3,4,5-tetrakisphosphate 3-phosphohydrolase, rxn02461; EC 3.1.3.62; dG'0 -0.6 +/- 0.4 kcal/mol (eQuilibrator)
45. ATP + Ins(1,4,5)P3 <=> ADP + H+ + Inositol 1,4,5,6-tetrakisphosphate
  ATP:1D-myo-inositol-1,4,5-trisphosphate 6-phosphotransferase, rxn04040; EC 2.7.1.151; dG'0 -5.7 +/- 0.4 kcal/mol (eQuilibrator)
46. L-Inositol + CDP-diacylglycerol <=> CMP + H+ + 1-Phosphatidyl-myo-inositol
  CDP-diacylglycerol:myo-inositol 3-phosphatidyltransferase, rxn06046; EC 2.7.8.11
47. H2O + 1-Phosphatidyl-myo-inositol <=> H+ + Inositol 1-phosphate + 1,2-Diacyl-sn-glycerol
  1-Phosphatidyl-D-myo-inositol inositolphosphohydrolase, rxn06362; EC 3.1.4.3, 4.6.1.13
48. ATP + 1-Phosphatidyl-myo-inositol <=> ADP + H+ + Phosphatidylinositol 4-phosphate
  ATP:1-Phosphatidyl-1D-myo-inositol 4-phosphotransferase, rxn06365; EC 2.7.1.67
49. ATP + Phosphatidylinositol 4-phosphate <=> ADP + H+ + Phosphatidylinositol-4,5-bisphosphate
  ATP:1-phosphatidyl-1D-myo-inositol-4-phosphate 5-phosphotransferase, rxn06389; EC 2.7.1.68
50. H2O + Phosphatidylinositol-4,5-bisphosphate <=> Phosphate + Phosphatidylinositol 4-phosphate
  Phosphatidyl-myo-inositol-4,5-bisphosphate 4-phosphohydrolase, rxn06682; EC 3.1.3.36
51. ATP + Phosphatidylinositol 4-phosphate <=> ADP + H+ + 1-Phosphatidyl-1D-myo-inositol 3,4-bisphosphate
  ATP:1-phosphatidyl-1D-myo-inositol-4-phosphate 3-phosphotransferase, rxn06972; EC 2.7.1.154
52. H2O + 1-Phosphatidyl-1D-myo-inositol 3,4-bisphosphate <=> Phosphate + 1-Phosphatidyl-1D-myo-inositol 3-phosphate
  1-phosphatidyl-1D-myo-inositol-3,4-bisphosphate 4-phosphohydrolase, rxn07230; EC 3.1.3.66
53. H2O + 1-Phosphatidyl-1D-myo-inositol 3-phosphate <=> Phosphate + 1-Phosphatidyl-myo-inositol
  1-Phosphatidyl-1D-myo-inositol 3-phosphate 3-phosphohydrolase, rxn06367; EC 3.1.3.64
54. ATP + 1-Phosphatidyl-myo-inositol <=> ADP + H+ + 1-Phosphatidyl-1D-myo-inositol 3-phosphate
  ATP:1-phosphatidyl-1D-myo-inositol 3-phosphotransferase, rxn06366; EC 2.7.1.137
55. ATP + 1-Phosphatidyl-1D-myo-inositol 3-phosphate <=> ADP + H+ + 1-Phosphatidyl-1D-myo-inositol 3,5-bisphosphate
  ATP:1-phosphatidyl-1D-myo-inositol-3-phosphate 5-phosphotransferase, rxn06976; EC 2.7.1.150
56. H2O + Phosphatidylinositol-3,4,5-trisphosphate <=> Phosphate + Phosphatidylinositol-4,5-bisphosphate
  Phosphatidylinositol-3,4,5-trisphosphate 3-phosphohydrolase, rxn06716; EC 3.1.3.67
57. ATP + Phosphatidylinositol-4,5-bisphosphate <=> ADP + H+ + Phosphatidylinositol-3,4,5-trisphosphate
  ATP:1-phosphatidyl-1D-myo-inositol-4,5-bisphosphate 3-phosphotransferase, rxn06721; EC 2.7.1.153
58. H2O + Phosphatidylinositol-3,4,5-trisphosphate <=> Phosphate + 1-Phosphatidyl-1D-myo-inositol 3,4-bisphosphate
  1-phosphatidyl-1D-myo-inositol-3,4,5-trisphosphate 5-phosphohydrolase, rxn16668; EC 3.1.3.86
59. 2 ATP + 1-Phosphatidyl-1D-myo-inositol 3-phosphate <=> 2 ADP + 2 H+ + Phosphatidylinositol-3,4,5-trisphosphate
  R04504, rxn11999
60. O2 + L-Inositol => H2O + H+ + beta-D-Glucuronic acid
  myo-Inositol:oxygen oxidoreductase, rxn15151; EC 1.13.99.1
61. L-Inositol + CDP-diacylglycerol <=> CMP + H+ + Phosphatidylinositol
  CDP-diacylglycerol:myo-inositol 3-phosphatidyltransferase, rxn39311
62. H2O + Phosphatidylinositol <=> H+ + Inositol 1-phosphate + 1,2-Diacyl-sn-glycerol
  1-Phosphatidyl-D-myo-inositol inositolphosphohydrolase, rxn39389
63. ATP + Phosphatidylinositol <=> ADP + H+ + Phosphatidylinositol 4-phosphate
  ATP:1-Phosphatidyl-1D-myo-inositol 4-phosphotransferase, rxn39391
64. ATP + Phosphatidylinositol <=> ADP + H+ + 1-Phosphatidyl-1D-myo-inositol 3-phosphate
  ATP:1-phosphatidyl-1D-myo-inositol 3-phosphotransferase, rxn39392
65. H2O + 1-Phosphatidyl-1D-myo-inositol 3-phosphate <=> Phosphate + Phosphatidylinositol
  1-Phosphatidyl-1D-myo-inositol 3-phosphate 3-phosphohydrolase, rxn39393
66. H2O + Phosphatidylinositol-4,5-bisphosphate <=> H+ + Ins(1,4,5)P3 + 1,2-Diacyl-sn-glycerol
  1-Phosphatidyl-1D-myo-inositol-4,5-bisphosphate inositoltrisphosphohydrolase, rxn39400